L3130, L9606.8 (Choline kinase, P20485), Saccharomyces cerevisiae S288c
============================================================

Lipid metabolism enzyme curated in SwissLipids (SLP:000000066). Curated reactions: 2.

1. ATP + ethanolamine => ADP + phosphoethanolamine + H+ (RHEA:13070)
2. ATP + choline => ADP + H+ + choline phosphate (RHEA:12838)